Organism: Pseudomonas fluorescens (strain ATCC BAA-477 / NRRL B-23932 / Pf-5)

Sub-pathway: AMP from IMP
Step 1 of 2: Adenylosuccinate synthetase, gene purA (PFL_0571), UniProt Q4KJ68, EC 6.3.4.4
  IMP + L-aspartate + GTP = N(6)-(1,2-dicarboxyethyl)-AMP + GDP + phosphate + 2 H(+) [RHEA:15753]
  Cofactors: Mg(2+)
  Location: Cytoplasm
  Evidence for the pathway: by sequence model

Pathway: AMP biosynthesis via de novo pathway (purine metabolism) in Pseudomonas fluorescens (strain ATCC BAA-477 / NRRL B-23932 / Pf-5).
